Signaling with Wnt (Canonical) ( Drosophila Wingless/Wnt signaling pathway Diagram )

Organism: Drosophila melanogaster
Source: INOH (Pathway Commons 12) MI0018527

References, PMID: 15473860

Child pathways:
- Stabilization and accumulation of cytoplasmic beta-catenin (Canonical) ( Drosophila Wingless/Wnt signaling pathway Diagram ) (followed by: )

Steps, following the curated links (steps without a link are placed after those that make their inputs):

1. Translocation
beta-catenin [cytosol] → beta-catenin [nucleus]
Where:
  beta-catenin: family of Homo sapiens CTNNB1; Caenorhabditis elegans wrm-1; Drosophila melanogaster arm; Xenopus laevis ctnnb1.L
References, PMID: 15473860
Next: step 9, step 3

2. Dissociation
Groucho:TCF → TCF + Groucho
Takes place in: nucleus
Where:
  Groucho:TCF = complex of TCF, Groucho
  TCF: family of Homo sapiens TCF7, LEF1, TCF7L2, TCF7L1; Caenorhabditis elegans pop-1; Drosophila melanogaster pan; Xenopus laevis tcf7l1.L
  Groucho: family of Homo sapiens TLE4, TLE3, TLE2, TLE1; Caenorhabditis elegans unc-37; Xenopus laevis tle4.S
References, PMID: 15473860
Follows, from another pathway: Signaling without Wnt (Canonical) ( Drosophila Wingless/Wnt signaling pathway Diagram )
Next: step 9, step 3

3. Binding
TCF + beta-catenin → beta-catenin:TCF {form 1}
Takes place in: nucleus
Where:
  beta-catenin:TCF {form 1} = complex of TCF, beta-catenin
References, PMID: 15473860
Next: step 4

4. Binding
beta-catenin:TCF {form 1} + Wnt target gene {form 1} → beta-catenin:TCF and DNA {form 1}
Takes place in: nucleus
Where:
  Wnt target gene {form 1} = complex of coding region of Wnt target gene (IMR_0100839), regulatory region of Wnt target gene (IGS_0000036)
  beta-catenin:TCF and DNA {form 1} = complex of Wnt target gene {form 1}, beta-catenin:TCF {form 1}
References, PMID: 15473860
Next: step 5, step 8, step 6, step 7

5. Binding
Brg1 (SMARCA4) + beta-catenin:TCF {form 1} → Brg1:beta-catenin:TCF
Takes place in: nucleus
Where:
  Brg1:beta-catenin:TCF = complex of beta-catenin:TCF {form 1}, Brg1 (SMARCA4)
References, PMID: 15473860, 11532957

6. Transcription
Template: coding region of Wnt target gene (IMR_0100839)
Product: transcript of Wnt target gene (IGS_0000037) (RNA)
Takes place in: nucleus
References, PMID: 15473860

7. Binding
CBP + beta-catenin → CBP:beta-catenin {form 2}
Takes place in: nucleus
Where:
  CBP: any of EP300, CREBBP
  CBP:beta-catenin {form 2} = complex of beta-catenin, CBP
References, PMID: 10775268, 10769018, 15473860

8. Binding
beta-catenin:TCF {form 1} + Legless + Pygopus → Pygopus:Legless:beta-catenin:TCF
Takes place in: nucleus
Where:
  Legless: any of BCL9
  Pygopus: any of PYGO2, PYGO1
  Pygopus:Legless:beta-catenin:TCF = complex of Legless, Pygopus, beta-catenin:TCF {form 1}
References, PMID: 11955446, 15473860, 12015286, 11988739

9. Binding
TCF + Smad4 + beta-catenin → beta-catenin:TCF:Smad4 {form 1}
Takes place in: nucleus
Where:
  Smad4: any of SMAD4
  beta-catenin:TCF:Smad4 {form 1} = complex of beta-catenin, Smad4, TCF
References, PMID: 14755243, 10693808, 10890911, 15292219
Next: step 10

10. Binding
beta-catenin:TCF:Smad4 {form 1} + Wnt and TGF-beta target gene {form 2} → beta-catenin:TCF and DNA {form 3}
Takes place in: nucleus
Where:
  Wnt and TGF-beta target gene {form 2} = complex of coding region of Wnt and TGF-beta target gene (IMR_0100839), regulatory region of Wnt and TGF-beta target gene (IGS_0000036)
  beta-catenin:TCF and DNA {form 3} = complex of beta-catenin:TCF:Smad4 {form 1}, Wnt and TGF-beta target gene {form 2}
References, PMID: 14755243, 10693808, 10890911, 15292219
Next: step 11

11. Transcription
Template: coding region of Wnt and TGF-beta target gene (IMR_0100839)
Product: transcript of Wnt and TGF-beta target gene (IGS_0000037) (RNA)
Takes place in: nucleus
References, PMID: 14755243, 10693808, 10890911, 15292219

12. Binding
Frizzled [integral component of plasma membrane] + Wnt {palmitoylated} [extracellular] + Arrow/LRP5/6 [integral component of plasma membrane] → Wnt:Frizzled:Arrow/LRP5/6 [plasma membrane]
Where:
  Frizzled: family of Homo sapiens O16147, FZD9, FZD7, FZD1, FZD8, FZD2, FZD10, FZD5, FZD4, FZD3, FZD6; Drosophila melanogaster fz2
  Wnt: family of Homo sapiens WNT10A, WNT1, WNT5B, WNT7A, WNT8A, WNT11, WNT10B, WNT7B, WNT4, WNT3A, WNT3, WNT9B, WNT9A, WNT8B, WNT2B, WNT2, WNT16, WNT5A, WNT6; Caenorhabditis elegans mom-2; Drosophila melanogaster wg
  Arrow/LRP5/6: family of Homo sapiens LRP6, LRP5; Drosophila melanogaster arr
  Wnt:Frizzled:Arrow/LRP5/6 = complex of Frizzled, Wnt {palmitoylated}, Arrow/LRP5/6
References, PMID: 15473860, 12205098, 8717036, 11029008, 11029007, 11029006
Follows, from another pathway: Wnt secretory pathway (Canonical) ( Drosophila Wingless/Wnt signaling pathway Diagram )

Members (sub-pathways included) (8): Apc, Axn, arm, arr, dsh, fz2, pan, wg
Xenopus laevis genes: apc.L, axin1.L, csnk1e.L, ctnnb1.L, frat2.S, tcf7l1.L, tle4.S
Homo sapiens genes: APC, AXIN1, AXIN2, BCL9, CREBBP, CSNK1E, CTNNB1, DVL1, DVL1P1, DVL2, DVL3, EP300, FRAT1, FRAT2, FZD1, FZD10, FZD2, FZD3, FZD4, FZD5, FZD6, FZD7, FZD8, FZD9, GSK3B, IGS_0000036, IGS_0000037, IMR_0100839, LEF1, LRP5, LRP6, O16147, PYGO1, PYGO2, SMAD4, SMARCA4, TCF7, TCF7L1, TCF7L2, TLE1, TLE2, TLE3, TLE4, WNT1, WNT10A, WNT10B, WNT11, WNT16, WNT2, WNT2B, WNT3, WNT3A, WNT4, WNT5A, WNT5B, WNT6, WNT7A, WNT7B, WNT8A, WNT8B, WNT9A, WNT9B
Caenorhabditis elegans genes: apr-1, mom-2, pop-1, unc-37, wrm-1